Sulfoxone Drug Metabolism Action Pathway (PW145233)

Organism: Homo sapiens
Category: Drug Action

Compounds and other labels in the diagram:
Sulfoxone